Trenbolone Acetate
Coturnix japonica, Comparative Toxicogenomics Database, MeSH D014204

Trenbolone Acetate results in increased expression of mRNA:
- CYP19A1 (PMID 28108667)

Effects on cell and tissue processes:
- Trenbolone Acetate results in increased estradiol secretion, in Plasma (PMID 28108667)
- Trenbolone Acetate results in decreased oviposition, in Embryo, Nonmammalian (PMID 28108667)
- Trenbolone Acetate results in decreased testosterone secretion, in Plasma (PMID 28108667)
